Pathway figure: Neuropeptides released from nerve endings and receptors on GCs are illustrated
Paper: Novel insights into the study of goblet cell hypersecretion in allergic rhinitis. Xiaojia Zhu, et al. Front Immunol. 2025;16(NA). PMC11825788, F2
Text mining of the figure suggests these Homo sapiens genes: TRPM8, TRPV1, TRPV4, CALCRL, VIP, VIPR1, STAT6, SPDEF, EGFR, MUC5AC, FOXA3, FOXA2, TRPM4, TRPM5

Caption: (A) Neuropeptides released from nerve endings and receptors on GCs are illustrated. Solid black lines highlight confirmed findings, while blue dashed lines represent findings yet to be validated. (B) Cellular signal transduction during GC differentiation. Muc5ac is the structural gene governing GC differentiation, and SPDEF, FOXA3, FOXA2, FOXJ1, NFκB, and ERK act as its transcription factors. The Notch signalling pathway is responsible for the differentiation of cells into secretory cells under normal conditions, while EGFR, and IL-4R are involved in the regulation of GC metaplasia in allergic rhinitis. ACh, acetylcholine; CALCRL, calcitonin receptor-like receptor; CGRP, calcitonin gene-related peptide; ER, endoplasmic reticulum; GABA, gamma-aminobutyric acid; GC, goblet cell; IP3, inositol trisphosphate; M3, muscarinic acetylcholine type 3; NCX2 (SLC8A2), solute carrier family 8 member A2; NKA, neurokinin A; NK1R, neurokinin 1R; RAMP1, receptor activity-modifying protein 1; SP, substance P; TRP, transient receptor potential vanilloid 1; VIP, vasoactive intestinal peptide. EGFR, epidermal growth factor receptor; FOXA2, forkhead box protein A2; GABA A, gamma-aminobutyric acid type A; GC, goblet cell; IL-13, interleukin 13; LEF-1, lymphoid enhancer-binding factor 1; MUC5AC, mucin 5AC; NICD, Notch intracellular domain; SPDEF, SAM-pointed domain containing ETS-like factor; STAT6, signal transducer and activator of transcription 6
